Organism: Mus musculus
Assembly: Homodimer

Components:
1. Dcps (m7GpppX diphosphatase, UniProt Q9DAR7), 2 copies

EC: 3.6.1.59
Rhea reactions: RHEA:65388, RHEA:65384
Evidence: physical interaction evidence used in manual assertion (ECO:0000353); wwpdb:1VLR
References: PMID 15068804, PMID 16001405

Complex: Dcps decapping scavenger complex
Complex Portal accession: CPX-26634
Also called: Hint-related 7meGMP-directed hydrolase complex; Decapping scavenger enzyme complex; Histidine triad protein member 5 (HINT-5) complex; m7GpppX diphosphatase complex; Scavenger mRNA-decapping enzyme DcpS complex; Dcs1 complex; Hint5 complex

Decapping complex which catalyzes the degradation of the residual cap structure following 3'->5' mRNA decay, to prevent the premature decapping of the capped long mRNA and misincorporation of methylated nucleotides in nucleic acids, thereby averting accumulation of intermediates that might interfere with RNA processing, export, and translation. Hydrolyzes cap analog structures such as 7-methylguanosine nucleoside triphosphate (m7GpppG) with up to 10 nucleotide substrates (small capped oligoribonucleotides), releasing m7G monophosphate (m7Gp) and diphosphate terminated oligo mRNA (ppRNA).

Properties: Forms an asymmetrical complex when bound to m7GpppG or m7GpppA which alternates through 30 angstrom conformational change to simultaneously create an open non-productive Dcps-cap complex and a closed productive Dcps-cap complex. Domain-swapped interactions between two beta strands (beta-4, beta-5) and one helix (H1) at the N-terminal domain enables complex formation, while the C-terminal domains contain the conserved HIT motif active site residues His274, His276, and His278 and is self-contained. Binding to m7GDP induces movement of the N-terminal domains affecting closure of one active site allowing Dcps to adopt an asymmetric conformation in which the other open Dcps monomer contains bound m7GMP and a phosphate.

Gene Ontology: mRNA methylguanosine-cap decapping (GO:0110156); m7G(5')pppN diphosphatase complex (GO:0106095); 5'-(N(7)-methyl 5'-triphosphoguanosine)-[mRNA] diphosphatase activity (GO:0140932); pyrophosphatase activity (GO:0016462); perinuclear region of cytoplasm (GO:0048471)